Curated chemical-gene interactions, Comparative Toxicogenomics Database
Organism: Rattus norvegicus

Interactions in context:
- the compound inhibits the reaction [SLC15A2 protein results in increased uptake of glycylsarcosine] (PMID 18713951)

Compound: quinaprilat (MeSH C054501)
